SLC46A3 (Homo sapiens): relations recorded in Comparative Toxicogenomics Database
This database curates links between chemicals and genes. Its gene-to-gene pairs are inferred by rule, often only because both genes are linked to the same chemical, so the cited papers may not show a direct effect.

SLC46A3 has its expression controlled by INS [PMID 28628672]; NOG [PMID 27188386]; TGFB1 [PMID 30165855].
SLC46A3 is affected by (-)-epigallocatechin 3-gallate [PMID 22079256]; 17beta-estradiol [PMID 30165855]; 3-isobutyl-1-methyl-7H-xanthine [PMID 28628672]; N(alpha)-methyl-L-tryptophan [PMID 31054353]; Resveratrol [PMID 23557933]; S-(1,2-dichlorovinyl)-L-cysteine [PMID 35811015]; aflatoxin B1 [PMID 27153756]; aristolochic acid A [PMID 33212167]; benzo[a]pyrene [PMID 27901495, 32234424]; bis(2-chloroethyl) sulfide [PMID 25102026]; bis(2-ethylhexyl) phthalate [PMID 31163220]; bisphenol A [PMID 31601247]; bisphenol F [PMID 28628672]; chromium(6+) [PMID 30690063]; cisplatin [PMID 27392435]; cyclosporin A [PMID 20106945]; dexamethasone [PMID 28628672]; dioxygen [PMID 26516004]; dorsomorphin [PMID 27188386]; doxorubicin [PMID 29803840]; entinostat [PMID 27188386]; ethylparaben [PMID 37690743]; indometacin [PMID 28628672]; isotretinoin [PMID 20436886]; lipopolysaccharide [PMID 35811015].
SLC46A3 is affected by nickel sulfate [PMID 22714537]; paracetamol [PMID 29067470]; perfluorononanoic acid [PMID 32588087]; phenylmercury acetate [PMID 26272509, 27188386]; potassium chromate [PMID 22079256, 22714537]; progesterone [PMID 20864642]; rifampicin [PMID 27199754]; silicon dioxide [PMID 23806026, 25351596, 25895662]; sunitinib [PMID 31533062]; trichostatin A [PMID 24935251]; valproic acid [PMID 19101580, 21427059, 23179753, 24383497, 24935251, 25979313 and 3 more]; zoledronic acid [PMID 24714768].